Organism: Homo sapiens

Complexes listed under this subunit:
Keratin-8 - Keratin-18 dimer complex: [this subunit], KRT8 [ComplexPortal; PMID 14755292, 26181054, 10852826]

Subunit: KRT18